EIF6
Type: protein
Organism: Homo sapiens
Identifier: P56537
Protein name: Eukaryotic translation initiation factor 6

Curated causal relations that act on it:
1. EFL1 (Elongation factor-like GTPase 1) up-regulates EIF6 (indirect).
  Evidence (PMID 21536732; Homo sapiens, leukemia cell): Human sbds is an essential cofactor for the efl1 gtpase, and together they cooperate to directly catalyze the release of eif6 from mammalian pre-60s ribosomal subunits
2. SBDS (Ribosome maturation protein SBDS) up-regulates EIF6 (indirect).
  Evidence (PMID 21536732; Homo sapiens, leukemia cell): Human sbds is an essential cofactor for the efl1 gtpase, and together they cooperate to directly catalyze the release of eif6 from mammalian pre-60s ribosomal subunits
3. PRKCB (Protein kinase C beta type) down-regulates the activity of EIF6 by phosphorylation at Ser235 (QPSTIATsMRDSLID).
  Evidence (PMID 14654845; Homo sapiens): Our results show that release of eIF6 from 60S subunits may operate, in mammalian cells, through a RACK1–PKC betaII pathway.  Loading 60S subunits with eIF6 caused a dose-dependent translational block and impairment of 80S formation, which were reversed by expression of RACK1 and stimulation of PKC in vivo and in vitro. PKC stimulation led to eIF6 phosphorylation, and mutation of a serine residue in the carboxy terminus of eIF6 impaired RACK1/PKC-mediated translational rescue.  S235A eIF6 inhibits ribosomal joining in the presence of RACK1–PKCbetaII
4. PRKCA (Protein kinase C alpha type) acts, with unknown effect, on EIF6 by phosphorylation at Ser235 (QPSTIATsMRDSLID).
  Evidence (PMID 14654845; Homo sapiens): Pkc stimulation led to eif6 phosphorylation, and mutation of a serine residue in the carboxy terminus of eif6 impaired rack1/pkc-mediated translational rescue.